Organism: Deinococcus geothermalis (strain DSM 11300 / CIP 105573 / AG-3a)

Member: tRNA (guanine-N(7)-)-methyltransferase, gene trmB (Dgeo_2090), UniProt Q1IWK0, EC 2.1.1.33
  guanosine(46) in tRNA + S-adenosyl-L-methionine = N(7)-methylguanosine(46) in tRNA + S-adenosyl-L-homocysteine [RHEA:42708]
  Function: Catalyzes the formation of N(7)-methylguanine at position 46 (m7G46) in tRNA.
  Evidence for the pathway: by sequence model

Pathway: N(7)-methylguanine-tRNA biosynthesis (trna modification) in Deinococcus geothermalis (strain DSM 11300 / CIP 105573 / AG-3a).
